Relations of Homo sapiens RUVBL1 in PhosphoSitePlus, through Pathway Commons

RUVBL1 has its phosphorylation controlled by PLK1 [PMID 26201077].